Biotin biosynthesis in Enterobacter lignolyticus (strain SCF1)

Class: Cofactor biosynthesis

Member: Malonyl-[acyl-carrier protein] O-methyltransferase, gene bioC (Entcl_3048), UniProt E3G327, EC 2.1.1.197
  malonyl-[ACP] + S-adenosyl-L-methionine = malonyl-[ACP] methyl ester + S-adenosyl-L-homocysteine [RHEA:17105]
  Evidence for the pathway: by sequence model
